MNXR107142: S-adenosyl-L-methionine:nicotinate N-methyltransferase

Reaction: S-adenosyl-L-homocysteine (MNXM1102167) + N-methylnicotinate (MNXM735569) = S-adenosyl-L-methionine (MNXM1363767) + nicotinate (MNXM274)
Mass and charge balanced.
EC numbers: 2.1.1.7 (nicotinate N-methyltransferase)

The same reaction in each source database:
- KEGG R01721 (S-adenosyl-L-methionine:nicotinate N-methyltransferase): S-Adenosyl-L-methionine + Nicotinate <=> S-Adenosyl-L-homocysteine + N-Methylnicotinate
- MetaCyc NICOTINATE-N-METHYLTRANSFERASE-RXN: S-adenosyl-L-methionine + nicotinate => S-adenosyl-L-homocysteine + trigonelline
- Rhea 20241: nicotinate + S-adenosyl-L-methionine = N-methylnicotinate + S-adenosyl-L-homocysteine
- ModelSEED rxn01262 (S-Adenosyl-L-methionine:nicotinate N-methyltransferase; R01721; S-adenosyl-L-methionine:nicotinate N-methyltransferase; furanocoumarin 8-O-methyltransferase; furanocoumarin 8-methyltransferase; nicotinate N-methyltransferase): S-Adenosyl-L-methionine + Niacin = S-Adenosyl-homocysteine + Gynesine
